Pathway figure: Signaling pathways involved in the AVP-dependent myogenic differentiation
Paper: Inhibition of Phosphoinositide 3-Kinase/Protein Kinase B Signaling Hampers the Vasopressin-dependent Stimulation of Myogenic Differentiation. Silvia Sorrentino, et al. Int J Mol Sci. 2019 Sep;20(17):4188. PMC6747374, Figure 8
Automatic matches of the figure's words to Homo sapiens gene names (unchecked): AVP, MTOR, HDAC4

Caption: Schematic representation of signaling pathways involved in the AVP-dependent myogenic differentiation. The stimulation of AVP-V1aR signaling in myogenic cells results in the activation of the CaMK and the calcineurin pathways. The AVP-dependent combined activation of both pathways results in the formation of multifactorial complexes on the promoters of muscle-specific genes and strongly stimulates myogenic differentiation. The V1aR is a G-protein coupled receptor, whose occupancy activates PI3K. Inhibition of PI3K/Akt signaling by LY294002 results in mTOR, MEF2, and myogenin downregulation, affects the cellular localization of MEF2 preventing its nuclear translocation, upregulates the expression of FoxO3a leading to the activation of ubiquitin ligase atrogin-1, thus impinging upon the AVP-dependent myogenic differentiation. Additionally, the inhibition of the PI3K pathway by LY294002 represses the AVP-dependent HDAC4 nuclear export and, consequently, hampers the binding of multifactorial complexes (which include NFATc3 and MEF2) on the promoter region of muscle-specific genes, impinging on the full development of the differentiation program. Of note, recent evidence highlights that the Ca2+-dependent activation of the CaMK pathway stimulates Akt/mTOR signaling in normal and neoplastic B-lymphoid cells, suggesting a crosstalk between these signaling which may potentiate the myogenic effect of AVP (T-bars represent inhibition).
